gne (ZFIN:ZDB-GENE-040426-1848)
Organism: Danio rerio
Type: Gene Ontology causal activity model

Annotated activities:
- gne has UDP-N-acetylglucosamine 2-epimerase activity [direct assay: PMID 24488768]
- gne acts causally upstream of or within locomotion [mutant phenotype: PMID 24488768]
- gne acts causally upstream of or within muscle cell development [mutant phenotype: PMID 24488768]
- gne acts causally upstream of or within chordate embryonic development [mutant phenotype: PMID 24488768]
Other statements:
- gne has no recorded location [no data found: GO_REF:0000015]